Reaction: 5-amino-5-deoxy-3-dehydroshikimate hydro-lyase (3-amino-5-hydroxybenzoate-forming)
KEGG reaction R06595

Equation:
5-Amino-5-deoxy-3-dehydroshikimate <=> 3-Amino-5-hydroxybenzoate + H2O

Compounds:
* H2O (C00001, H2O)
* 3-Amino-5-hydroxybenzoate (C12107, C7H7NO3)
* 5-Amino-5-deoxy-3-dehydroshikimate (C12108, C7H9NO4)

Substrate-product pairs:
* 3-Amino-5-hydroxybenzoate / 5-Amino-5-deoxy-3-dehydroshikimate (RC02678)

Pathways:
* Biosynthesis of ansamycins (map01051)
* Biosynthesis of secondary metabolites (map01110)

Enzymes:
* 3-amino-5-hydroxybenzoate synthase (EC 4.2.1.144)

Orthologs:
* 3-amino-5-hydroxybenzoate synthase (rifK, asm24, K16016)

Comment:
* AHBA synthase, RifK Asm24

Cross-references:
* RHEA: 35774
